EC 1.8.1.B1: thioredoxin glutathione reductase (BRENDA) (part 2 of 4)

Ki:
- 0.00001 mM for auranofin; Schistosoma mansoni [Kuntz Angela 2007]
- 0.0376 mM for NADP+ (pH 7.8, 25°C, competitive inhibition regarding NADPH); Taenia crassiceps [Rendon 2018]
- 0.0553 mM for NADP+ (pH 7.8, 25°C, uncompetitive inhibition regarding GSSG); Taenia crassiceps [Rendon 2018]
- 0.331 mM for glutathione disulfide (pH 7.8, 25°C); Taenia crassiceps [Rendon 2018]

IC50:
- 0.0000032 mM for auranofin (wild type enzyme, with 5,5'-dithiobis(2-nitrobenzoic acid) as substrate, in 0.1 M potassium phosphate buffer and 10 mM EDTA (pH 7.4) at 25°C); Schistosoma mansoni [Huang 2011]
- 0.0000054 mM for auranofin (wild type enzyme, with GSSG as substrate, in 0.1 M potassium phosphate buffer and 10 mM EDTA (pH 7.4) at 25°C); Schistosoma mansoni [Huang 2011]
- 0.000007 mM for auranofin (pH 7.0, 25°C, thioredoxin reductase activity); Schistosoma mansoni [Alger 2002]
- 0.000007 mM for auranofin (pH 7.4, 25°C, substrates: 5,5'-dithiobis(2-nitrobenzoic acid) + NADPH); Schistosoma mansoni [Kuntz Angela 2007]
- 0.000008 mM for potassium antimony tartrate (wild type enzyme, with GSSG as substrate, in 0.1 M potassium phosphate buffer and 10 mM EDTA (pH 7.4) at 25°C); Schistosoma mansoni [Huang 2011]
- 0.0000083 mM for auranofin (wild type enzyme, with thioredoxin disulfide as substrate, in 0.1 M potassium phosphate buffer and 10 mM EDTA (pH 7.4) at 25°C); Schistosoma mansoni [Huang 2011]
- 0.000009 mM for auranofin (pH 7.4, 25°C, substrates: GSSG + NADPH); Schistosoma mansoni [Kuntz Angela 2007]
- 0.000009 mM for potassium antimony tartrate (wild type enzyme, with 5,5'-dithiobis(2-nitrobenzoic acid) as substrate, in 0.1 M potassium phosphate buffer and 10 mM EDTA (pH 7.4) at 25°C); Schistosoma mansoni [Huang 2011]
- 0.00001 mM for auranofin (pH 7.0, 37°C, glutathione reductase activity); Schistosoma mansoni [Alger 2002]
- 0.00002 mM for (2-oxido-1,2,5-oxadiazole-3,4-diyl)bis(2-thienylmethanone); Schistosoma mansoni [Simeonov 2008]
- 0.0000212 mM for P-1,3-benzothiazol-2-yl-P-phenyl-N-1,3-thiazol-2-ylphosphinic amide (pH 7, thioredoxin reductase activity); Schistosoma mansoni [Sayed 2008]
- 0.000025 mM for (2-oxido-1,2,5-oxadiazole-3,4-diyl)bis(2-furylmethanone); Schistosoma mansoni [Simeonov 2008]
- 0.000025 mM for P-1,3-benzothiazol-2-yl-P-phenyl-N-1,3-thiazol-2-ylphosphinic amide; Schistosoma mansoni [Simeonov 2008]
- 0.000037 mM for PAT (pH 7.4, 25°C, substrates: GSSG + NADPH); Schistosoma mansoni [Kuntz Angela 2007]
- 0.000038 mM for (2-oxido-1,2,5-oxadiazole-3,4-diyl)bis(2-furylmethanone) (pH 7, thioredoxin reductase activity); Schistosoma mansoni [Sayed 2008]
- 0.000042 mM for (2-oxido-1,2,5-oxadiazole-3,4-diyl)bis(2-thienylmethanone) (pH 7, thioredoxin reductase activity); Schistosoma mansoni [Sayed 2008]
- 0.000045 mM for potassium antimony tartrate (wild type enzyme, with thioredoxin disulfide as substrate, in 0.1 M potassium phosphate buffer and 10 mM EDTA (pH 7.4) at 25°C); Schistosoma mansoni [Huang 2011]
- 0.00005 mM for 2-(4-chlorobenzene-1-sulfonyl)-6-methoxy-3-nitropyridine (pH and temperature not specified in the publication, inhibition of GSSG reducing activity); Schistosoma mansoni [Lyu 2020]
- 0.00005 mM for aurothiomalate (pH 7.4, 25°C, substrates: GSSG + NADPH); Schistosoma mansoni [Kuntz Angela 2007]
- 0.000051 mM for PAT (pH 7.4, 25°C, substrates: 5,5'-dithiobis(2-nitrobenzoic acid) + NADPH); Schistosoma mansoni [Kuntz Angela 2007]
- 0.00006 mM for (2-oxido-1,2,5-oxadiazole-3,4-diyl)bis[(4-methoxyphenyl)methanone]; Schistosoma mansoni [Simeonov 2008]
- 0.00007 mM for aurothioglucose (pH 7.4, 25°C, substrates: 5,5'-dithiobis(2-nitrobenzoic acid) + NADPH); Schistosoma mansoni [Kuntz Angela 2007]
- 0.00008 mM for dimethyl (3-bromo-6-oxo-6H-anthra[1,9-cd]isoxazol-5-yl)propanedioate; Schistosoma mansoni [Simeonov 2008]
- 0.000082 mM for (2-oxido-1,2,5-oxadiazole-3,4-diyl)bis(2-furylmethanone) (pH 7, glutathione reductase activity); Schistosoma mansoni [Sayed 2008]
- 0.00009 mM for aurothiomalate (pH 7.4, 25°C, substrates: 5,5'-dithiobis(2-nitrobenzoic acid) + NADPH); Schistosoma mansoni [Kuntz Angela 2007]
- 0.000105 mM for (2-oxido-1,2,5-oxadiazole-3,4-diyl)bis[(4-methoxyphenyl)methanone] (pH 7, thioredoxin reductase activity); Schistosoma mansoni [Sayed 2008]
- 0.000121 mM for P-1,3-benzothiazol-2-yl-P-phenyl-N-1,3-thiazol-2-ylphosphinic amide (pH 7, glutathione reductase activity); Schistosoma mansoni [Sayed 2008]
- 0.00013 mM for 5-[[3-(trifluoromethyl)anilino]methyl]quinolin-8-ol (pH and temperature not specified in the publication, inhibition of GSSG reducing activity); Schistosoma mansoni [Lyu 2020]
- 0.00015 mM for 3-bromo-5-butoxy-6H-anthra[1,9-cd]isoxazol-6-one; Schistosoma mansoni [Simeonov 2008]
- 0.00015 mM for diethyl 2-(3-bromo-6-oxo-6H-anthra[1,9-cd][1,2]oxazol-4-yl)-3-oxobutanedioate (pH and temperature not specified in the publication, inhibition of GSSG reducing activity); Schistosoma mansoni [Lyu 2020]
- 0.00023 mM for 5-chloro-N-[4-[ethyl(phenyl)sulfamoyl]phenyl]-2-(methanesulfonyl)pyrimidine-4-carboxamide (pH and temperature not specified in the publication, inhibition of GSSG reducing activity); Schistosoma mansoni [Lyu 2020]
- 0.00032 mM for 4-phenyl-1,2,5-oxadiazole-3-carbonitrile 2-oxide (pH 7, glutathione reductase activity); Schistosoma mansoni [Sayed 2008]
- 0.00033 mM for 7-[(4-methoxyphenyl)[(4-methylpyridin-2-yl)amino]methyl]-2-methylquinolin-8-ol (pH and temperature not specified in the publication, inhibition of GSSG reducing activity); Schistosoma mansoni [Lyu 2020]
- 0.00039 mM for methyl (5-[1-[(tert-butoxycarbonyl)amino]-2-phenylethyl]-1,3,4-oxadiazole-2-sulfonyl)acetate (pH and temperature not specified in the publication, inhibition of GSSG reducing activity); Schistosoma mansoni [Lyu 2020]
- 0.0005 mM for 3-DAP (pH 7.4, 25°C, substrates: 5,5'-dithiobis(2-nitrobenzoic acid) + NADPH); Schistosoma mansoni [Kuntz Angela 2007]
- 0.0005 mM for CDE4 (pH 7.4, 25°C, substrates: GSSG + NADPH); Schistosoma mansoni [Kuntz Angela 2007]
- 0.0005 mM for JD159 (pH 7.4, 25°C, substrates: 5,5'-dithiobis(2-nitrobenzoic acid) + NADPH); Schistosoma mansoni [Kuntz Angela 2007]
- 0.00051 mM for (2-oxido-1,2,5-oxadiazole-3,4-diyl)bis(2-thienylmethanone) (pH 7, glutathione reductase activity); Schistosoma mansoni [Sayed 2008]
- 0.00055 mM for 2-(4-chlorophenoxy)-6-methyl-2,3-dihydro-1,3,2-diazaphosphinin-4(1H)-one 2-oxide; Schistosoma mansoni [Simeonov 2008]
- 0.0006 mM for 2-(4-ethoxyphenoxy)-6-methyl-2,3-dihydro-1,3,2-diazaphosphinin-4(1H)-one 2-oxide; Schistosoma mansoni [Simeonov 2008]
- 0.000789 mM for P-1,3-benzothiazol-2-yl-N-(5-chloropyridin-2-yl)-P-phenylphosphinic amide (pH 7, thioredoxin reductase activity); Schistosoma mansoni [Sayed 2008]
- 0.0008 mM for P-1,3-benzothiazol-2-yl-N-(5-chloropyridin-2-yl)-P-phenylphosphinic amide; Schistosoma mansoni [Simeonov 2008]
- 0.001 mM for CDE16-2 (pH 7.4, 25°C, substrates: GSSG + NADPH); Schistosoma mansoni [Kuntz Angela 2007]
- 0.001 mM for JD159 (pH 7.4, 25°C, substrates: GSSG + NADPH); Schistosoma mansoni [Kuntz Angela 2007]
- 0.00129 mM for (2-oxido-1,2,5-oxadiazole-3,4-diyl)bis[(1,3-dimethyl-1H-pyrazol-4-yl)methanone] (pH 7, thioredoxin reductase activity); Schistosoma mansoni [Sayed 2008]
- 0.00154 mM for P-1,3-benzothiazol-2-yl-N-(5-chloropyridin-2-yl)-P-phenylphosphinic amide (pH 7, glutathione reductase activity); Schistosoma mansoni [Sayed 2008]
- 0.00167 mM for 4-phenyl-1,2,5-oxadiazole-3-carbonitrile 2-oxide (pH 7, thioredoxin reductase activity); Schistosoma mansoni [Sayed 2008]
- 0.0018 mM for 4-phenyl-1,2,5-oxadiazole-3-carbonitrile 2-oxide; Schistosoma mansoni [Simeonov 2008]
- 0.002 mM for (2-oxido-1,2,5-oxadiazole-3,4-diyl)bis[(1,3-dimethyl-1H-pyrazol-4-yl)methanone]; Schistosoma mansoni [Simeonov 2008]
- 0.0022 mM for 6-nitro-1H-1-benzothiophene-1,1-dione (pH and temperature not specified in the publication, inhibition of GSSG reducing activity); Schistosoma mansoni [Lyu 2020]
- 0.00244 mM for (2-oxido-1,2,5-oxadiazole-3,4-diyl)bis[(4-methoxyphenyl)methanone] (pH 7, glutathione reductase activity); Schistosoma mansoni [Sayed 2008]
- 0.00249 mM for 4-chloro-5-[4-(hydroxymethyl)-1H-1,2,3-triazol-1-yl]-2-phenylpyridazin-3(2H)-one (pH and temperature not specified in the publication, inhibition of GSSG reducing activity); Schistosoma mansoni [Lyu 2020]
- 0.0025 mM for naphthazarin (pH 7.4, 25°C, substrates: 5,5'-dithiobis(2-nitrobenzoic acid) + NADPH); Schistosoma mansoni [Kuntz Angela 2007]
- 0.003 mM for aurothioglucose (pH 7.4, 25°C, substrates: GSSG + NADPH); Schistosoma mansoni [Kuntz Angela 2007]
- 0.003 mM for furoxan (wild type enzyme, with 5,5'-dithiobis(2-nitrobenzoic acid) as substrate, in 0.1 M potassium phosphate buffer and 10 mM EDTA (pH 7.4) at 25°C); Schistosoma mansoni [Huang 2011]
- 0.0032 mM for furoxan (wild type enzyme, with GSSG as substrate, in 0.1 M potassium phosphate buffer and 10 mM EDTA (pH 7.4) at 25°C); Schistosoma mansoni [Huang 2011]
- 0.004 mM for 6-methyl-2-phenoxy-2,3-dihydro-1,3,2-diazaphosphinin-4(1H)-one 2-oxide; Schistosoma mansoni [Simeonov 2008]
- 0.004 mM for RMA35 (pH 7.4, 25°C, substrates: 5,5'-dithiobis(2-nitrobenzoic acid) + NADPH); Schistosoma mansoni [Kuntz Angela 2007]
- 0.00408 mM for (2-oxido-1,2,5-oxadiazole-3,4-diyl)bis[(1,3-dimethyl-1H-pyrazol-4-yl)methanone] (pH 7, glutathione reductase activity); Schistosoma mansoni [Sayed 2008]
- 0.0054 mM for 6-nitro-1H-1-benzothiophene-1,1-dione (pH 7.5, 22°C); Schistosoma mansoni [Li 2015]
- 0.0054 mM for furoxan (wild type enzyme, with thioredoxin disulfide as substrate, in 0.1 M potassium phosphate buffer and 10 mM EDTA (pH 7.4) at 25°C); Schistosoma mansoni [Huang 2011]
- 0.006 mM for RMA35 (pH 7.4, 25°C, substrates: GSSG + NADPH); Schistosoma mansoni [Kuntz Angela 2007]
- 0.0063 mM for 4-chloro-5-[4-(hydroxymethyl)-1H-1,2,3-triazol-1-yl]-2-phenylpyridazin-3(2H)-one (pH 7.5, 22°C); Schistosoma mansoni [Li 2015]
- 0.007 mM for 3-DAP (pH 7.4, 25°C, substrates: GSSG + NADPH); Schistosoma mansoni [Kuntz Angela 2007]
- 0.007 mM for CDE4 (pH 7.4, 25°C, substrates: 5,5'-dithiobis(2-nitrobenzoic acid) + NADPH); Schistosoma mansoni [Kuntz Angela 2007]
- 0.008 mM for LS826 (pH 7.4, 25°C, substrates: 5,5'-dithiobis(2-nitrobenzoic acid) + NADPH); Schistosoma mansoni [Kuntz Angela 2007]
- 0.008 mM for LS826 (pH 7.4, 25°C, substrates: GSSG + NADPH); Schistosoma mansoni [Kuntz Angela 2007]
- 0.009 mM for diethyl (3-bromo-6-oxo-6H-anthra[1,9-cd]isoxazol-5-yl)propanedioate; Schistosoma mansoni [Simeonov 2008]
- 0.01 mM for naphthazarin (pH 7.4, 25°C, substrates: GSSG + NADPH); Schistosoma mansoni [Kuntz Angela 2007]
- 0.012 mM for P-1,3-benzothiazol-2-yl-N-(2-fluorophenyl)-P-phenylphosphinic amide; Schistosoma mansoni [Simeonov 2008]
- 0.0129 mM for 4-vinylguaiacol (25°C, pH not specified in the publication); Taenia crassiceps [Guevara-Flores 2019]
- 0.014 mM for 5-(((3-carboxy-4-nitrophenyl)disulfanyl)methyl) (2RS,5RS)-3,3a-dihydro-benzo[d]thiazolo[4,3-b]thiazole (pH 7.0, 25°C); Echinococcus granulosus [Saiz 2014]
- 0.0151 mM for P-1,3-benzothiazol-2-yl-N-(2-fluorophenyl)-P-phenylphosphinic amide (pH 7, thioredoxin reductase activity); Schistosoma mansoni [Sayed 2008]
- 0.0203 mM for P-1,3-benzothiazol-2-yl-N-(2-fluorophenyl)-P-phenylphosphinic amide (pH 7, glutathione reductase activity); Schistosoma mansoni [Sayed 2008]
- 0.024 mM for (3R,5R,8R) 5-(((3-carboxy-4-nitrophenyl)disulfanyl)methyl)tetrahydro-2H-thiazolo[4,3-b]thiazole-3-carboxylic acid (pH 7.0, 25°C); Echinococcus granulosus [Saiz 2014]
- 0.025 mM for CDE16-2 (pH 7.4, 25°C, substrates: 5,5'-dithiobis(2-nitrobenzoic acid) + NADPH); Schistosoma mansoni [Kuntz Angela 2007]
- 0.05 mM for OPZ (pH 7.4, 25°C, substrates: GSSG + NADPH); Schistosoma mansoni [Kuntz Angela 2007]
- 0.08 mM for OPZ (pH 7.4, 25°C, substrates: 5,5'-dithiobis(2-nitrobenzoic acid) + NADPH); Schistosoma mansoni [Kuntz Angela 2007]
- 0.122 mM for feruloylmethane (25°C, pH not specified in the publication); Taenia crassiceps [Guevara-Flores 2019]
- 0.127 mM for Vanillin (25°C, pH not specified in the publication); Taenia crassiceps [Guevara-Flores 2019]
- 0.18 mM for ferulic aldehyde (25°C, pH not specified in the publication); Taenia crassiceps [Guevara-Flores 2019]
- 0.465 mM for ferulic acid (25°C, pH not specified in the publication); Taenia crassiceps [Guevara-Flores 2019]
- 0.657 mM for vanillic acid (25°C, pH not specified in the publication); Taenia crassiceps [Guevara-Flores 2019]
- 3.15 mM for 5-bromo-N-ethyl-3,4-dinitrothiophen-2-amine (pH 7.5, 22°C); Schistosoma mansoni [Li 2015]

KM:
- kinetic properties of the Grx domain of TGR; Homo sapiens [Sun 2005]
- 0.00087 mM for thioredoxin disulfide (at pH 7.8 and 25°C); Taenia crassiceps [Guevara-Flores 2010]
- 0.0016 mM for NADPH (mitochondrial isoform, pH 7.8, temperature not specified in the publication); Taenia solium [Plancarte 2015]
- 0.003 mM for NADPH (pH 7.8, 25°C); Taenia crassiceps [Rendon 2004]
- 0.0031 mM for thioredoxin (pH 7.8, temperature not specified in the publication); Taenia crassiceps [Martinez-Gonzalez 2015]
- 0.00324 mM for thioredoxin disulfide (at 25°C in 0.1 M potassium phosphate (pH 7.4)); Schistosoma japonicum [Song 2012]
- 0.0035 mM for NADPH (pH 7.8, 25°C); Taenia crassiceps [Rendon 2018]
- 0.004 mM for glutathione disulfide (mitochondrial isoform, pH 7.8, temperature not specified in the publication); Taenia solium [Plancarte 2015]
- 0.00434 mM for 5,5'-dithiobis(2-nitrobenzoic acid) (pH 7.5, 25°C); Fasciola gigantica [Gupta 2016]
- 0.00434 mM for 5,5'-dithiobis(2-nitrobenzoic acid) (pH not specified in the publication, temperature not specified in the publication); Schistosoma mansoni [El Gendy 2013]
- 0.0051 mM for NADPH (mutant enzyme U642C, cosubstrate: thioredoxin disulfide, pH 7.4, 25°C); Homo sapiens [Brandstaedter 2018]
- 0.0063 mM for glutathione disulfide (cytosolic isoform, pH 7.8, temperature not specified in the publication); Taenia solium [Plancarte 2015]
- 0.007 mM for thioredoxin disulfide (mutant enzyme C520A, in 0.1 M potassium phosphate buffer and 10 mM EDTA (pH 7.4) at 25°C); Schistosoma mansoni [Huang 2011]
- 0.007 mM for thioredoxin disulfide (mutant enzyme C574A, in 0.1 M potassium phosphate buffer and 10 mM EDTA (pH 7.4) at 25°C); Schistosoma mansoni [Huang 2011]
- 0.0075 mM for thioredoxin disulfide (recombinant wild-type enzyme, pH 7.4, 25°C); Homo sapiens [Brandstaedter 2018]
- 0.008 mM for thioredoxin disulfide (mutant enzyme C31A, in 0.1 M potassium phosphate buffer and 10 mM EDTA (pH 7.4) at 25°C); Schistosoma mansoni [Huang 2011]
- 0.008 mM for thioredoxin disulfide (mutant enzyme C31S, in 0.1 M potassium phosphate buffer and 10 mM EDTA (pH 7.4) at 25°C); Schistosoma mansoni [Huang 2011]
- 0.008 mM for thioredoxin disulfide (wild type enzyme, in 0.1 M potassium phosphate buffer and 10 mM EDTA (pH 7.4) at 25°C); Schistosoma mansoni [Huang 2011]
- 0.00809 mM for glutathione disulfide (pH 7.4, 25°C); Opisthorchis viverrini [Prum 2020]
- 0.0095 mM for mitochondial thioredoxin (pH 7.0, 25°C, wild-type enzyme); Echinococcus granulosus [Bonilla 2008]
- 0.01097 mM for NADPH (with glutaredoxin as cosubstrate, at 25°C in 0.1 M potassium phosphate (pH 7.4)); Schistosoma japonicum [Song 2012]
- 0.012 mM for glutathione disulfide (mutant C519S, pH 7.0, temperature not specified in the publication); Echinococcus granulosus [Wu 2017]
- 0.012 mM for mitochondial thioredoxin (pH 7.0, 25°C, Sec-to-Cys mutant enzyme); Echinococcus granulosus [Bonilla 2008]
- 0.013 mM for glutathione disulfide (mutant C574S, pH 7.0, temperature not specified in the publication); Echinococcus granulosus [Wu 2017]
- 0.013 mM for GSSG (mutant enzyme C31A, in 0.1 M potassium phosphate buffer and 10 mM EDTA (pH 7.4) at 25°C); Schistosoma mansoni [Huang 2011]
- 0.0137 mM for NADPH (pH 7.4, 25°C); Schistosoma mansoni [Kuntz Angela 2007]
- 0.01374 mM for thioredoxin disulfide (pH 7.4, 25°C); Opisthorchis viverrini [Prum 2020]
- 0.0144 mM for glutathione disulfide (pH 7.8, 25°C); Taenia crassiceps [Rendon 2018]
- 0.015 mM for glutathione disulfide (wild-type, pH 7.0, temperature not specified in the publication); Echinococcus granulosus [Wu 2017]
- 0.015 mM for GSSG (pH 7.8, 25°C); Taenia crassiceps [Rendon 2004]
- 0.015 mM for thioredoxin disulfide (mutant enzyme C520A/C574A, in 0.1 M potassium phosphate buffer and 10 mM EDTA (pH 7.4) at 25°C); Schistosoma mansoni [Huang 2011]
- 0.015 mM for thioredoxin disulfide (mutant enzyme U597C, in 0.1 M potassium phosphate buffer and 10 mM EDTA (pH 7.4) at 25°C); Schistosoma mansoni [Huang 2011]
- 0.016 mM for GSSG (mutant enzyme C28A, in 0.1 M potassium phosphate buffer and 10 mM EDTA (pH 7.4) at 25°C); Schistosoma mansoni [Huang 2011]
- 0.0166 mM for NADPH (recombinant wild-type enzyme, cosubstrate: thioredoxin disulfide, pH 7.4, 25°C); Homo sapiens [Brandstaedter 2018]
- 0.017 mM for thioredoxin (pH 7.8, 25°C); Taenia crassiceps [Rendon 2004]
- 0.019 mM for NADPH (at pH 7.8 and 25°C); Taenia crassiceps [Guevara-Flores 2010]
- 0.019 mM for thioredoxin disulfide (mutant enzyme C28A/C31A, in 0.1 M potassium phosphate buffer and 10 mM EDTA (pH 7.4) at 25°C); Schistosoma mansoni [Huang 2011]
- 0.0205 mM for thioredoxin disulfide (mutant enzyme U642C, pH 7.4, 25°C); Homo sapiens [Brandstaedter 2018]
- 0.0208 mM for glutathione disulfide (recombinant wild-type enzyme, pH 6.9, 25°C); Homo sapiens [Brandstaedter 2018]
- 0.0208 mM for NADPH (recombinant wild-type enzyme, cosubstrate: glutathione disulfide, pH 6.9, 25°C); Homo sapiens [Brandstaedter 2018]
- 0.02142 mM for NADPH (with 5,5'-dithiobis(2-nitrobenzoic acid) as cosubstrate, at 25°C in 0.1 M potassium phosphate (pH 7.4)); Schistosoma japonicum [Song 2012]
- 0.022 mM for thioredoxin disulfide (mutant enzyme C28A, in 0.1 M potassium phosphate buffer and 10 mM EDTA (pH 7.4) at 25°C); Schistosoma mansoni [Huang 2011]
- 0.023 mM for GSSG (mutant enzyme C28A/C31A, in 0.1 M potassium phosphate buffer and 10 mM EDTA (pH 7.4) at 25°C); Schistosoma mansoni [Huang 2011]
- 0.024 mM for GSSG (mutant enzyme C520A/C574A, in 0.1 M potassium phosphate buffer and 10 mM EDTA (pH 7.4) at 25°C); Schistosoma mansoni [Huang 2011]
- 0.031 mM for GSSG (mutant enzyme C520A, in 0.1 M potassium phosphate buffer and 10 mM EDTA (pH 7.4) at 25°C); Schistosoma mansoni [Huang 2011]
- 0.033 mM for 5,5'-dithio-bis(2-nitrobenzoic acid) (mutant C574S, pH 7.0, temperature not specified in the publication); Echinococcus granulosus [Wu 2017]
- 0.034 mM for 5,5'-dithio-bis(2-nitrobenzoic acid) (mutant C519S, pH 7.0, temperature not specified in the publication); Echinococcus granulosus [Wu 2017]
- 0.034 mM for cytosolic thioredoxin (pH 7.0, 25°C, wild-type enzyme); Echinococcus granulosus [Bonilla 2008]
- 0.0345 mM for 5,5'-dithiobis(2-nitrobenzoic acid) (at pH 7.8 and 25°C); Taenia crassiceps [Guevara-Flores 2010]
- 0.036 mM for GSSG (mutant enzyme C574A, in 0.1 M potassium phosphate buffer and 10 mM EDTA (pH 7.4) at 25°C); Schistosoma mansoni [Huang 2011]
- 0.038 mM for 5,5'-dithio-bis(2-nitrobenzoic acid) (wild-type, pH 7.0, temperature not specified in the publication); Echinococcus granulosus [Wu 2017]
- 0.041 mM for GSSG (at pH 7.8 and 25°C); Taenia crassiceps [Guevara-Flores 2010]
- 0.042 mM for GSSG (wild type enzyme, in 0.1 M potassium phosphate buffer and 10 mM EDTA (pH 7.4) at 25°C); Schistosoma mansoni [Huang 2011]
- 0.043 mM for 5,5'-dithiobis(2-nitrobenzoic acid) (mutant enzyme C31A, in 0.1 M potassium phosphate buffer and 10 mM EDTA (pH 7.4) at 25°C); Schistosoma mansoni [Huang 2011]
- 0.045 mM for 5,5'-dithiobis(2-nitrobenzoic acid) (mitochondrial isoform, pH 7.8, temperature not specified in the publication); Taenia solium [Plancarte 2015]
- 0.048 mM for NADPH (cytosolic isoform, pH 7.8, temperature not specified in the publication); Taenia solium [Plancarte 2015]
- 0.049 mM for 5,5'-dithiobis(2-nitrobenzoic acid) (pH 7.8, 25°C); Taenia crassiceps [Rendon 2004]
- 0.04955 mM for GSSG (at 25°C in 0.1 M potassium phosphate (pH 7.4)); Schistosoma japonicum [Song 2012]
- 0.0612 mM for glutathione disulfide (pH not specified in the publication, temperature not specified in the publication); Schistosoma mansoni [El Gendy 2013]
- 0.067 mM for thioredoxin disulfide (cytosolic isoform, pH 7.8, temperature not specified in the publication); Taenia solium [Plancarte 2015]
- 0.071 mM for GSSG (mutant enzyme U597C, in 0.1 M potassium phosphate buffer and 10 mM EDTA (pH 7.4) at 25°C); Schistosoma mansoni [Huang 2011]
- 0.0715 mM for GSSG (pH 7.4, 25°C); Schistosoma mansoni [Kuntz Angela 2007]
- 0.08324 mM for NADPH (with GSSG as cosubstrate, at 25°C in 0.1 M potassium phosphate (pH 7.4)); Schistosoma japonicum [Song 2012]
- 0.088 mM for 5,5'-dithiobis(2-nitrobenzoic acid) (cytosolic isoform, pH 7.8, temperature not specified in the publication); Taenia solium [Plancarte 2015]
- 0.107 mM for 5,5'-dithiobis(2-nitrobenzoic acid) (mutant enzyme U597C, in 0.1 M potassium phosphate buffer and 10 mM EDTA (pH 7.4) at 25°C); Schistosoma mansoni [Huang 2011]
- 0.114 mM for 5,5'-dithiobis(2-nitrobenzoic acid) (pH 7.4, 25°C); Schistosoma mansoni [Kuntz Angela 2007]
- 0.1451 mM for 5,5'-dithiobis(2-nitrobenzoic acid) (at 25°C in 0.1 M potassium phosphate (pH 7.4)); Schistosoma japonicum [Song 2012]
- 0.169 mM for 5,5'-dithiobis(2-nitrobenzoic acid) (mutant enzyme C31S, in 0.1 M potassium phosphate buffer and 10 mM EDTA (pH 7.4) at 25°C); Schistosoma mansoni [Huang 2011]
- 0.184 mM for glutathione-hydroxyethyl disulfide (cytosolic isoform, pH 7.8, temperature not specified in the publication); Taenia solium [Plancarte 2015]
- 0.187 mM for 5,5'-dithiobis(2-nitrobenzoic acid) (mutant enzyme C520A/C574A, in 0.1 M potassium phosphate buffer and 10 mM EDTA (pH 7.4) at 25°C); Schistosoma mansoni [Huang 2011]
- 0.189 mM for GSSG (mutant enzyme C31S, in 0.1 M potassium phosphate buffer and 10 mM EDTA (pH 7.4) at 25°C); Schistosoma mansoni [Huang 2011]
- 0.205 mM for GSSG; Schistosoma mansoni [Angelucci 2008]
- 0.23 mM for 5,5'-dithiobis(2-nitrobenzoic acid) (mutant enzyme C28A, in 0.1 M potassium phosphate buffer and 10 mM EDTA (pH 7.4) at 25°C); Schistosoma mansoni [Huang 2011]
- 0.23 mM for 5,5'-dithiobis(2-nitrobenzoic acid) (mutant enzyme C574A, in 0.1 M potassium phosphate buffer and 10 mM EDTA (pH 7.4) at 25°C); Schistosoma mansoni [Huang 2011]
- 0.319 mM for 5,5'-dithiobis(2-nitrobenzoic acid) (wild type enzyme, in 0.1 M potassium phosphate buffer and 10 mM EDTA (pH 7.4) at 25°C); Schistosoma mansoni [Huang 2011]
- 0.375 mM for 5,5'-dithiobis(2-nitrobenzoic acid) (mutant enzyme C520A, in 0.1 M potassium phosphate buffer and 10 mM EDTA (pH 7.4) at 25°C); Schistosoma mansoni [Huang 2011]
- 0.406 mM for 5,5'-dithiobis(2-nitrobenzoic acid) (mutant enzyme C28A/C31A, in 0.1 M potassium phosphate buffer and 10 mM EDTA (pH 7.4) at 25°C); Schistosoma mansoni [Huang 2011]
- 0.41 mM for glutathione-hydroxyethyl disulfide (mitochondrial isoform, pH 7.8, temperature not specified in the publication); Taenia solium [Plancarte 2015]
- 0.71 mM for 5,5'-dithiobis(2-nitrobenzoic acid); Schistosoma mansoni [Angelucci 2008]
- 1.698 mM for GSH (at 25°C in 0.1 M potassium phosphate (pH 7.4)); Schistosoma japonicum [Song 2012]
- 2.792 mM for 2-hydroxyethyl disulfide (at 25°C in 0.1 M potassium phosphate (pH 7.4)); Schistosoma japonicum [Song 2012]

kcat:
- 0.015 s-1 for NADPH (25°C, pH 7.4, mutant enzyme U642C, cosubstrate: thioredoxin disulfide); Homo sapiens [Brandstaedter 2018]
- 0.02 s-1 for thioredoxin disulfide (25°C, pH 7.4, mutant enzyme U642C); Homo sapiens [Brandstaedter 2018]
- 0.11 s-1 for glutathione disulfide (25°C, pH 6.9, recombinant wild-type enzyme); Homo sapiens [Brandstaedter 2018]
- 0.14 s-1 for NADPH (25°C, pH 6.9, recombinant wild-type enzyme, cosubstrate: thioredoxin disulfide); Homo sapiens [Brandstaedter 2018]
- 0.17 s-1 for 5,5'-dithiobis(2-nitrobenzoic acid) (pH 7.8, 25°C); Taenia crassiceps [Rendon 2004]
- 0.18 s-1 for thioredoxin disulfide (25°C, pH 7.4, recombinant wild-type enzyme); Homo sapiens [Brandstaedter 2018]
- 0.19 s-1 for GSSG; Schistosoma mansoni [Angelucci 2008]
- 0.2 s-1 for NADPH (25°C, pH 7.4, recombinant wild-type enzyme, cosubstrate: thioredoxin disulfide); Homo sapiens [Brandstaedter 2018]
- 0.3 s-1 for 5,5'-dithiobis(2-nitrobenzoic acid) (at pH 7.8 and 25°C); Taenia crassiceps [Guevara-Flores 2010]
- 0.35 s-1 for thioredoxin disulfide (cytosolic isoform, pH 7.8, temperature not specified in the publication); Taenia solium [Plancarte 2015]
- 0.47 s-1 for thioredoxin disulfide (at pH 7.8 and 25°C); Taenia crassiceps [Guevara-Flores 2010]
- 0.6 s-1 for GSSG (mutant enzyme C28A/C31A, in 0.1 M potassium phosphate buffer and 10 mM EDTA (pH 7.4) at 25°C); Schistosoma mansoni [Huang 2011]
- 0.7 s-1 for GSSG (mutant enzyme C28A, in 0.1 M potassium phosphate buffer and 10 mM EDTA (pH 7.4) at 25°C); Schistosoma mansoni [Huang 2011]
- 0.84 s-1 for GSSG (at pH 7.8 and 25°C); Taenia crassiceps [Guevara-Flores 2010]
- 0.96 s-1 for glutathione disulfide (cytosolic isoform, pH 7.8, temperature not specified in the publication); Taenia solium [Plancarte 2015]
- 1.2 s-1 for 5,5'-dithiobis(2-nitrobenzoic acid); Schistosoma mansoni [Angelucci 2008]
- 1.62 s-1 for glutathione disulfide (mitochondrial isoform, pH 7.8, temperature not specified in the publication); Taenia solium [Plancarte 2015]
- 1.64 s-1 for NADPH (cytosolic isoform, pH 7.8, temperature not specified in the publication); Taenia solium [Plancarte 2015]
- 1.85 s-1 for 5,5'-dithiobis(2-nitrobenzoic acid) (cytosolic isoform, pH 7.8, temperature not specified in the publication); Taenia solium [Plancarte 2015]
- 10 s-1 for thioredoxin (pH 7.8, temperature not specified in the publication); Taenia crassiceps [Martinez-Gonzalez 2015]
- 10.2 s-1 for 5,5'-dithio-bis(2-nitrobenzoic acid) (mutant C574S, pH 7.0, temperature not specified in the publication); Echinococcus granulosus [Wu 2017]
- 10.92 s-1 for NADPH (with 5,5'-dithiobis(2-nitrobenzoic acid) as cosubstrate, at 25°C in 0.1 M potassium phosphate (pH 7.4)); Schistosoma japonicum [Song 2012]
- 118 s-1 for 5,5'-dithiobis(2-nitrobenzoic acid) (pH 7.0, 25°C, wild-type enzyme); Echinococcus granulosus [Bonilla 2008]
- 12 s-1 for 5,5'-dithio-bis(2-nitrobenzoic acid) (mutant C519S, pH 7.0, temperature not specified in the publication); Echinococcus granulosus [Wu 2017]
- 12 s-1 for glutathione disulfide (pH 7.8, 25°C); Taenia crassiceps [Rendon 2018]
- 12 s-1 for NADPH (pH 7.8, 25°C); Taenia crassiceps [Rendon 2018]
- 12.6 s-1 for 5,5'-dithiobis(2-nitrobenzoic acid) (mitochondrial isoform, pH 7.8, temperature not specified in the publication); Taenia solium [Plancarte 2015]
- 12.6 s-1 for NADPH (mitochondrial isoform, pH 7.8, temperature not specified in the publication); Taenia solium [Plancarte 2015]
- 131 s-1 for mitochondial thioredoxin (pH 7.0, 25°C, wild-type enzyme); Echinococcus granulosus [Bonilla 2008]
- 14.93 s-1 for NADPH (with glutaredoxin as cosubstrate, at 25°C in 0.1 M potassium phosphate (pH 7.4)); Schistosoma japonicum [Song 2012]
- 15.78 s-1 for GSH (at 25°C in 0.1 M potassium phosphate (pH 7.4)); Schistosoma japonicum [Song 2012]
- 16 s-1 for 5,5'-dithiobis(2-nitrobenzoic acid) (mutant enzyme C31S, in 0.1 M potassium phosphate buffer and 10 mM EDTA (pH 7.4) at 25°C); Schistosoma mansoni [Huang 2011]
- 16 s-1 for 5,5'-dithiobis(2-nitrobenzoic acid) (pH 7.4, 25°C); Schistosoma mansoni [Kuntz Angela 2007]
- 16 s-1 for 5,5'-dithiobis(2-nitrobenzoic acid) (wild type enzyme, in 0.1 M potassium phosphate buffer and 10 mM EDTA (pH 7.4) at 25°C); Schistosoma mansoni [Huang 2011]
- 163.5 s-1 for glutathione-hydroxyethyl disulfide (mitochondrial isoform, pH 7.8, temperature not specified in the publication); Taenia solium [Plancarte 2015]
- 19.2 s-1 for thioredoxin (pH 7.8, 25°C); Taenia crassiceps [Rendon 2004]
- 19.4 s-1 for GSSG (wild type enzyme, in 0.1 M potassium phosphate buffer and 10 mM EDTA (pH 7.4) at 25°C); Schistosoma mansoni [Huang 2011]
- 197 s-1 for cytosolic thioredoxin (pH 7.0, 25°C, wild-type enzyme); Echinococcus granulosus [Bonilla 2008]
- 2-8 s-1 for glutathione disulfide (wild-type, pH 7.0, temperature not specified in the publication); Echinococcus granulosus [Wu 2017]
- 20.1 s-1 for NADPH (pH 7.4, 25°C); Schistosoma mansoni [Kuntz Angela 2007]
- 21.7 s-1 for GSSG (pH 7.4, 25°C); Schistosoma mansoni [Kuntz Angela 2007]
- 25 s-1 for GSSG (mutant enzyme C31S, in 0.1 M potassium phosphate buffer and 10 mM EDTA (pH 7.4) at 25°C); Schistosoma mansoni [Huang 2011]
- 3.5 s-1 for GSSG (mutant enzyme C31A, in 0.1 M potassium phosphate buffer and 10 mM EDTA (pH 7.4) at 25°C); Schistosoma mansoni [Huang 2011]
- 3.5 s-1 for thioredoxin disulfide (mutant enzyme U597C, in 0.1 M potassium phosphate buffer and 10 mM EDTA (pH 7.4) at 25°C); Schistosoma mansoni [Huang 2011]
- 4 s-1 for 5,5'-dithiobis(2-nitrobenzoic acid) (mutant enzyme U597C, in 0.1 M potassium phosphate buffer and 10 mM EDTA (pH 7.4) at 25°C); Schistosoma mansoni [Huang 2011]
- 4 s-1 for GSSG (mutant enzyme U597C, in 0.1 M potassium phosphate buffer and 10 mM EDTA (pH 7.4) at 25°C); Schistosoma mansoni [Huang 2011]
- 4.78 s-1 for thioredoxin disulfide (at 25°C in 0.1 M potassium phosphate (pH 7.4)); Schistosoma japonicum [Song 2012]
- 4.87 s-1 for NADPH (with GSSG as cosubstrate, at 25°C in 0.1 M potassium phosphate (pH 7.4)); Schistosoma japonicum [Song 2012]
- 5 s-1 for 5,5'-dithiobis(2-nitrobenzoic acid) (mutant enzyme C520A, in 0.1 M potassium phosphate buffer and 10 mM EDTA (pH 7.4) at 25°C); Schistosoma mansoni [Huang 2011]
- 5 s-1 for glutathione disulfide (mutant C574S, pH 7.0, temperature not specified in the publication); Echinococcus granulosus [Wu 2017]
- 5 s-1 for GSSG (mutant enzyme C520A, in 0.1 M potassium phosphate buffer and 10 mM EDTA (pH 7.4) at 25°C); Schistosoma mansoni [Huang 2011]
- 5 s-1 for GSSG (mutant enzyme C520A/C574A, in 0.1 M potassium phosphate buffer and 10 mM EDTA (pH 7.4) at 25°C); Schistosoma mansoni [Huang 2011]
- 5.1 s-1 for GSSG (pH 7.8, 25°C); Taenia crassiceps [Rendon 2004]
- 5.13 s-1 for glutathione-hydroxyethyl disulfide (cytosolic isoform, pH 7.8, temperature not specified in the publication); Taenia solium [Plancarte 2015]
- 5.35 s-1 for GSSG (at 25°C in 0.1 M potassium phosphate (pH 7.4)); Schistosoma japonicum [Song 2012]
- 5.6 s-1 for glutathione disulfide (mutant C519S, pH 7.0, temperature not specified in the publication); Echinococcus granulosus [Wu 2017]
- 55 s-1 for 5,5'-dithio-bis(2-nitrobenzoic acid) (wild-type, pH 7.0, temperature not specified in the publication); Echinococcus granulosus [Wu 2017]
- 6 s-1 for 5,5'-dithiobis(2-nitrobenzoic acid) (mutant enzyme C28A, in 0.1 M potassium phosphate buffer and 10 mM EDTA (pH 7.4) at 25°C); Schistosoma mansoni [Huang 2011]
- 6 s-1 for 5,5'-dithiobis(2-nitrobenzoic acid) (mutant enzyme C31A, in 0.1 M potassium phosphate buffer and 10 mM EDTA (pH 7.4) at 25°C); Schistosoma mansoni [Huang 2011]
- 6 s-1 for 5,5'-dithiobis(2-nitrobenzoic acid) (mutant enzyme C520A/C574A, in 0.1 M potassium phosphate buffer and 10 mM EDTA (pH 7.4) at 25°C); Schistosoma mansoni [Huang 2011]
- 6 s-1 for 5,5'-dithiobis(2-nitrobenzoic acid) (mutant enzyme C574A, in 0.1 M potassium phosphate buffer and 10 mM EDTA (pH 7.4) at 25°C); Schistosoma mansoni [Huang 2011]
- 6.4 s-1 for mitochondial thioredoxin (pH 7.0, 25°C, Sec-to-Cys mutant enzyme); Echinococcus granulosus [Bonilla 2008]
- 61.04 s-1 for glutathione disulfide (pH 7.4, 25°C); Opisthorchis viverrini [Prum 2020]
- 7 s-1 for GSSG (mutant enzyme C574A, in 0.1 M potassium phosphate buffer and 10 mM EDTA (pH 7.4) at 25°C); Schistosoma mansoni [Huang 2011]
- 8 s-1 for 5,5'-dithiobis(2-nitrobenzoic acid) (mutant enzyme C28A/C31A, in 0.1 M potassium phosphate buffer and 10 mM EDTA (pH 7.4) at 25°C); Schistosoma mansoni [Huang 2011]
- 8 s-1 for thioredoxin disulfide (mutant enzyme C520A/C574A, in 0.1 M potassium phosphate buffer and 10 mM EDTA (pH 7.4) at 25°C); Schistosoma mansoni [Huang 2011]

References:
[Rendon 2004] Rendon, J.L.; del Arenal, I.P.; Guevara-Flores, A.; Uribe, A.; Plancarte, A.; Mendoza-Hernandez, G. Purification, characterization and kinetic properties of the multifunctional thioredoxin-glutathione reductase from Taenia crassiceps metacestode (cysticerci) (2004), Mol. Biochem. Parasitol., 133, 61-69.
[Sun 2005] Sun, Q.A.; Su, D.; Novoselov, S.V.; Carlson, B.A.; Hatfield, D.L.; Gladyshev, V.N. Reaction mechanism and regulation of mammalian thioredoxin/glutathione reductase (2005), Biochemistry, 44, 14528-14537.
[Bonilla 2008] Bonilla, M.; Denicola, A.; Novoselov, S.V.; Turanov, A.A.; Protasio, A.; Izmendi, D.; Gladyshev, V.N.; Salinas, G. Platyhelminth mitochondrial and cytosolic redox homeostasis is controlled by a single thioredoxin glutathione reductase and dependent on selenium and glutathione (2008), J. Biol. Chem., 283, 17898-17907.
[Alger 2002] Alger, H.M.; Williams, D.L. The disulfide redox system of Schistosoma mansoni and the importance of a multifunctional enzyme, thioredoxin glutathione reductase (2002), Mol. Biochem. Parasitol., 121, 129-139.
[Sayed 2008] Sayed, A.A.; Simeonov, A.; Thomas, C.J.; Inglese, J.; Austin, C.P.; Williams, D.L. Identification of oxadiazoles as new drug leads for the control of schistosomiasis (2008), Nat. Med., 14, 407-412.
[Kuntz Angela 2007] Kuntz Angela, N.; Davioud-Charvet, E.; Sayed Ahmed, A.; Califf Lindsay, L.; Dessolin, J.; Arner Elias, S.J.; Williams David, L. Thioredoxin glutathione reductase from Schistosoma mansoni: an essential parasite enzyme and a key drug target (2007), PLoS Med., 4, e206.
[Simeonov 2008] Simeonov, A.; Jadhav, A.; Sayed, A.A.; Wang, Y.; Nelson, M.E.; Thomas, C.J.; Inglese, J.; Williams, D.L.; Austin, C.P. Quantitative high-throughput screen identifies inhibitors of the Schistosoma mansoni redox cascade (2008), PLoS Negl. Trop. Dis., 2, e127.
[Angelucci 2008] Angelucci, F.; Miele, A.E.; Boumis, G.; Dimastrogiovanni, D.; Brunori, M.; Bellelli, A. Glutathione reductase and thioredoxin reductase at the crossroad: the structure of Schistosoma mansoni thioredoxin glutathione reductase (2008), Proteins, 72, 936-945.
[Huang 2011] Huang, H.H.; Day, L.; Cass, C.L.; Ballou, D.P.; Williams, C.H.; Williams, D.L. Investigations of the catalytic mechanism of thioredoxin glutathione reductase from Schistosoma mansoni (2011), Biochemistry, 50, 5870-5882.
[Guevara-Flores 2010] Guevara-Flores, A.; Del Arenal, I.P.; Mendoza-Hernandez, G.; Pardo, J.P.; Flores-Herrera, O.; Rendon, J.L. Mitochondrial thioredoxin-glutathione reductase from larval Taenia crassiceps (Cysticerci) (2010), J. Parasitol. Res., 2010, 2010.
[Song 2012] Song, L.; Li, J.; Xie, S.; Qian, C.; Wang, J.; Zhang, W.; Yin, X.; Hua, Z.; Yu, C. Thioredoxin glutathione reductase as a novel drug target: evidence from Schistosoma japonicum (2012), PLoS ONE, 7, e31456.
[Wu 2017] Wu, Z.; Hou, Y.; Dai, Z.; Hu, C.A.; Wu, G. Metabolism, nutrition, and redox signaling of hydroxyproline (2017), Antioxid. Redox Signal., 30, 674-682.
[Plancarte 2015] Plancarte, A.; Nava, G. Purification and kinetic analysis of cytosolic and mitochondrial thioredoxin glutathione reductase extracted from Taenia solium cysticerci (2015), Exp. Parasitol., 149, 65-73 .
[Li 2015] Li, T.; Ziniel, P.D.; He, P.Q.; Kommer, V.P.; Crowther, G.J.; He, M.; Liu, Q.; Van Voorhis, W.C.; Williams, D.L.; Wang, M.W. High-throughput screening against thioredoxin glutathione reductase identifies novel inhibitors with potential therapeutic value for schistosomiasis (2015), Infect. Dis. Poverty, 4, 40 .
[Gupta 2016] Gupta, A.; Kesherwani, M.; Velmurugan, D.; Tripathi, T. Fasciola gigantica thioredoxin glutathione reductase Biochemical properties and structural modeling (2016), Int. J. Biol. Macromol., 89, 152-160 .
[El Gendy 2013] El Gendy, A.; Rabie, I.; El Deeb, S.; El Amir, A. Importance of Schistosoma mansoni thioredoxin glutathione reductase 1- evaluation of its role in schistosomiasis diagnosis in human (2013), J. Med. Sci., 13, 635-646 .
[Saiz 2014] Saiz, C.; Castillo, V.; Fontan, P.; Bonilla, M.; Salinas, G.; Rodriguez-Haralambides, A.; Mahler, S.G. Discovering Echinococcus granulosus thioredoxin glutathione reductase inhibitors through site-specific dynamic combinatorial chemistry (2014), Mol. Divers., 18, 1-12 .
[Martinez-Gonzalez 2015] Martinez-Gonzalez, J.J.; Guevara-Flores, A.; Rendon, J.L.; Sosa-Peinado, A.; Del Arenal Mena, I.P. Purification and characterization of Taenia crassiceps cysticerci thioredoxin insight into thioredoxin-glutathione-reductase (TGR) substrate recognition (2015), Parasitol. Int., 64, 194-201 .
[Lyu 2020] Lyu, H.; Petukhov, P.A.; Banta, P.R.; Jadhav, A.; Lea, W.A.; Cheng, Q.; Arner, E.S.J.; Simeonov, A.; Thatcher, G.R.J.; Angelucci, F.; Williams, D.L. Characterization of lead compounds targeting the selenoprotein thioredoxin glutathione reductase for treatment of Schistosomiasis (2020), ACS Infect. Dis., 6, 393-405 .
[Prum 2020] Prum, S.; Plumworasawat, S.; Chaiyadet, S.; Saichua, P.; Thanan, R.; Laha, T.; Laohaviroj, M.; Sripa, B.; Suttiprapa, S. Characterization and in vitro functional analysis of thioredoxin glutathione reductase from the liver fluke Opisthorchis viverrini (2020), Acta Trop., 210, 105621 .
[Rendon 2018] Rendon, J.L.; Miranda-Leyva, M.; Guevara-Flores, A.; Martinez-Gonzalez, J.J.; Del Arenal, I.P.; Flores-Herrera, O.; Pardo, J.P. Insight into the mechanistic basis of the hysteretic-like kinetic behavior of thioredoxin-glutathione reductase (TGR) (2018), Enzyme Res., 2018, 3215462 .
[Brandstaedter 2018] Brandstaedter, C.; Fritz-Wolf, K.; Weder, S.; Fischer, M.; Hecker, B.; Rahlfs, S.; Becker, K. Kinetic characterization of wild-type and mutant human thioredoxin glutathione reductase defines its reaction and regulatory mechanisms (2018), FEBS J., 285, 542-558 .
[Guevara-Flores 2019] Guevara-Flores, A.; Martinez-Gonzalez, J.J.; Herrera-Juarez, A.M.; Rendon, J.L.; Gonzalez-Andrade, M.; Torres Duran, P.V.; Enriquez-Habib, R.G.; Del Arenal Mena, I.P. Effect of curcuminoids and curcumin derivate products on thioredoxin-glutathione reductase from Taenia crassiceps cysticerci. Evidence suggesting a curcumin oxidation product as a suitable inhibitor (2019), PLoS ONE, 14, e0220098 .